Possible Homo sapiens genes, matched automatically to the figure's text: SOD2, SIRT3, NLRP3

Caption: Trimethylamine‐N‐oxide (TMAO) mediated vascular inflammation by activating the nucleotidebinding oligomerization domain–like receptor family pyrin domain–containing 3 (NLRP3) inflammasome via the sirtuin‐3 (SIRT3)–superoxide dismutase 2 (SOD2)–mitochondrial reactive oxygen species (mtROS) signaling pathway.
Paper: Trimethylamine‐N‐Oxide Induces Vascular Inflammation by Activating the NLRP3 Inflammasome Through the SIRT3‐SOD2‐mtROS Signaling Pathway. J Am Heart Assoc. 2017 Nov;6(11):e002238. PMC5721733, F8
Pathway figure: Trimethylamine‐N‐Oxide Induces Vascular Inflammation by Activating the NLRP3 Inflammasome Through the SIRT3‐SOD2‐mtROS Signaling Pathway
